Equation: Fe(III)-{N-(2,3-dihydroxybenzoyl)-L-seryl-[N-(C-5-[deoxy-beta-D-glucosyl]-2,3-dihydroxybenzoyl)-L-serine]2} + H2O + H(+) = Fe(III)-{N-(2,3-dihydroxybenzoyl)-L-seryl-N-(C-5-[deoxy-beta-D-glucosyl]-2,3-dihydroxybenzoyl)-L-serine} + N-(C-5-[deoxy-beta-D-glucosyl]-2,3-dihydroxybenzoyl)-L-serine
Left side:
- Fe(III)-{N-(2,3-dihydroxybenzoyl)-L-seryl-[N-(C-5-[deoxy-beta-D-glucosyl]-2,3-dihydroxybenzoyl)-L-serine]2} [Fe(III)-{N-(2,3-dihydroxybenzoyl)-L-seryl-[N-(C-5-[deoxy-β-D-glucosyl]-2,3-dihydroxybenzoyl)-L-serine]2}(4−)]: CHEBI:143773; formula C42H42FeN3O26, charge -4; SMILES O=C1N[C@H](C(=O)[O-])COC(=O)[C@@H]2COC(=O)[C@H](CO)NC(=O)c3cccc4c3O[Fe-3]35(Oc6cc([C@@H]7O[C@H](CO)[C@@H](O)[C@H](O)[C@H]7O)cc1c6O3)(O4)Oc1cc([C@@H]3O[C@H](CO)[C@@H](O)[C@H](O)[C@H]3O)cc(c1O5)C(=O)N2
- H2O [water]: CHEBI:15377; formula H2O, charge 0; SMILES O
- H(+) [hydron]: CHEBI:15378; formula H, charge 1; SMILES [H+]
Right side:
- Fe(III)-{N-(2,3-dihydroxybenzoyl)-L-seryl-N-(C-5-[deoxy-beta-D-glucosyl]-2,3-dihydroxybenzoyl)-L-serine} [Fe(III)-{N-(2,3-dihydroxybenzoyl)-L-seryl-N-(C-5-[deoxy-β-D-glucosyl]-2,3-dihydroxybenzoyl)-L-serinate}(2−)]: CHEBI:143775; formula C26H25FeN2O16, charge -2; SMILES O=C1N[C@H](C(=O)[O-])COC(=O)[C@H](CO)NC(=O)c2cccc3c2O[Fe-]2(Oc4cc([C@@H]5O[C@H](CO)[C@@H](O)[C@H](O)[C@H]5O)cc1c4O2)O3
- N-(C-5-[deoxy-beta-D-glucosyl]-2,3-dihydroxybenzoyl)-L-serine [N-(C-5-[deoxy-β-D-glucosyl]-2,3-dihydroxybenzoyl)-L-serinate]: CHEBI:143778; formula C16H20NO11, charge -1; SMILES O=C(N[C@@H](CO)C(=O)[O-])c1cc([C@@H]2O[C@H](CO)[C@@H](O)[C@H](O)[C@H]2O)cc(O)c1O
Reaction SMILES (left to right): O=C1N[C@H](C(=O)[O-])COC(=O)[C@@H]2COC(=O)[C@H](CO)NC(=O)C3=C4O[Fe-3]56(OC7=CC([C@@H]8O[C@H](CO)[C@@H](O)[C@H](O)[C@H]8O)=CC1=C7O5)(OC4=CC=C3)OC1=CC([C@@H]3O[C@H](CO)[C@@H](O)[C@H](O)[C@H]3O)=CC(=C1O6)C(=O)N2.[H]O[H].[H+]>>O=C1N[C@H](C(=O)[O-])COC(=O)[C@H](CO)NC(=O)C2=C3/O[Fe-]4(OC5=C(O4)C1=CC([C@@H]1O[C@H](CO)[C@@H](O)[C@H](O)[C@H]1O)=C5)O/C3=C/C=C\2.O=C(N[C@@H](CO)C(=O)[O-])C1=C(O)C(O)=CC([C@@H]2O[C@H](CO)[C@@H](O)[C@H](O)[C@H]2O)=C1
Status: approved, chemically balanced.

Enzymes curated in Swiss-Prot (1 proteins, 1 organisms):
- Escherichia coli O6:H1 (strain CFT073 / ATCC 700928 / UPEC): iroD (A0A0H2V660; experimental; PMID:16076215)

Literature: PMID:16076215

Enzyme classification: EC 3.1.1.109, iron(III) salmochelin esterase
Cross-references: MetaCyc RXN-20010
Rhea entry RHEA:60400.
